Curated chemical-gene interactions, Comparative Toxicogenomics Database
Organism: Homo sapiens

The compound results in increased expression of mRNA:
- IL1B, TNF (PMID 8629860)

The compound affects the expression of mRNA:
- IL1B (PMID 8473757)

The compound results in increased secretion of protein:
- TNF (PMID 12449171)

Interactions in context:
- HLA-DPB1 gene polymorphism results in increased susceptibility to the compound (PMID 11551429)
- HLA-DPB1 gene SNP results in increased susceptibility to the compound (PMID 17956852)
- HLA-DPB1 protein mutant form binds to the compound (PMID 17956852)
- HLA-DPB1 protein mutant form results in increased susceptibility to the compound (PMID 15273960)
- TNF promoter polymorphism results in increased susceptibility to the compound (PMID 15127972)

Compound: Beryllium (MeSH D001608)
